MNXR171066: reaction in the MetaNetX namespace

Reaction: AH2 (MNXM1105763) + serpentine (MNXM12934) = A (MNXM35) + dihydroserpentine (MNXM746756)
Not balanced or not checked.

The same reaction in each source database:
- Rhea 58216: dihydroserpentine + A = serpentine + AH2
